fluphenazine-N-mustard
Mus musculus, Comparative Toxicogenomics Database, MeSH C053619

Fluphenazine-N-mustard results in decreased activity of protein:
- Drd2 (PMID 7476901)
